POLL: pathway-derived functional interactions
Reactome functional interaction network. Organism: Homo sapiens.

POLL is functionally linked, without direction, to [same complex, shared input] DCLRE1C, LIG4, NHEJ1, PRKDC, XRCC4, XRCC5, XRCC6.